LY 235959
Rattus norvegicus, Comparative Toxicogenomics Database, MeSH C088643

Effects on cell and tissue processes:
- LY 235959 inhibits the reaction [Spermine results in increased histamine secretion mediated by immunoglobulin], in Mast Cells (PMID 10431764)
